Regulon: Fur regulon
Organism: Gloeobacter violaceus PCC 7421
Source: RegPrecise 3
Regulator type: Transcription factor
Regulation mode: repressor
Size: 6 genes in 3 operons
Method: comparative genomics reconstruction; positions are relative to the first gene's start codon
Biological process: Iron homeostasis
Effector: Iron ion, (Fe2+)
Regulator family: FUR
Regulator locus tag: glr3304
Regulog: Fur - Cyanobacteria

Regulated operons:
- psaA-psaB. Site: TTTTTAAAAATTGTTAAGT at -195 (score 2.2). Genes: psaA (gvip470): Photosystem I P700 chlorophyll A apoprotein A1; psaB (gvip471): Photosystem I P700 chlorophyll A apoprotein A2.
- perR. Site: AATTAGATCTATTCTAAAT at -58 (score 4.2). Genes: perR (glr3733): Predicted peroxide stress response regulator, Fur family.
- afuA-afuB-afuC. Site: ATTGACAATTAATTGCAGC at -64 (score 3.7). Genes: afuA (gll1014): Predicted Fe(3+) ABC transport system, substrate-binding protein; afuB (gll1013): Predicted Fe(3+) ABC transport system, permease protein; afuC (gll1012): Predicted Fe(3+) ABC transport system, ATP-binding protein.
